microRNA: hsa-miR-514b-5p
Species: Homo sapiens
Database: miRTarBase
Content: experimentally tested microRNA to target interactions; genes are those of the organism named

Weak evidence from HITS-CLIP, PMID 19536157 (8):
FAM163A PGAP3 RPL34 TRABD2A EXTL3 RIMBP2 SPTSSA ZFP64

Weak evidence from HITS-CLIP, PMID 23313552 (5):
TMED10, PVR, NUP210, FKBP14, SGTB

Weak evidence from HITS-CLIP, PMID 23824327 (43):
ARHGEF39, ASB16, BBS5, BNC2, CCDC121, COQ7, CYCS, DEFB105A, DEFB105B, DNAH10OS, DRC2, EBNA1BP2, ELAVL4, EMB, EMCN, FEM1B, G6PC1, GJD3, GOSR1, HOXB5, KLF8, NUS1, PDE4C, PLA2G4E, PLEKHA2,
PROM1, PTGDR2, RAD51, RGS17, RPL27A, RPL37, SEPSECS, SIM2, SPAST, SRP9, TBC1D15, TMEM92, TRIB1, WDR91, WRN, ZBED1, ZDHHC9, ZSWIM1

Weak evidence from HITS-CLIP, PMID 27418678 (2):
- RASSF9 (Ras association domain family member 9)
- TNFSF10 (TNF superfamily member 10)

Weak evidence from PAR-CLIP, PMID 20371350 (7):
EFHC1, TMPO, DCAF17, SDE2, CEBPB, PLEKHA1, PAPLN

Weak evidence from PAR-CLIP, PMID 21572407 (10):
- ELAVL2 (ELAV like RNA binding protein 2)
- ITGA2 (integrin subunit alpha 2)
- MAPRE2 (microtubule associated protein RP/EB family member 2)
- PPP1R15B (protein phosphatase 1 regulatory subunit 15B)
- SLC6A8 (solute carrier family 6 member 8)
- TMEM138 (transmembrane protein 138)
- TMEM161B (transmembrane protein 161B)
- TNRC6A (trinucleotide repeat containing adaptor 6A)
- UBE2G1 (ubiquitin conjugating enzyme E2 G1)
- VPS37A (VPS37A subunit of ESCRT-I)

Weak evidence from PAR-CLIP, PMID 22012620 (13):
AHSA2P, SUZ12, RAD23B, DNTTIP2, PARP15, GSS, BTG3, SULT1B1, KIAA1549L, UCHL3, MAGEL2, LPP, COL19A1

Weak evidence from PAR-CLIP, PMID 22100165 (1):
- KCNH5 (potassium voltage-gated channel subfamily H member 5)

Weak evidence from PAR-CLIP, PMID 22291592 (3):
- CHRNB2 (cholinergic receptor nicotinic beta 2 subunit)
- PHF12 (PHD finger protein 12)
- TECPR1 (tectonin beta-propeller repeat containing 1)

Weak evidence from PAR-CLIP, PMID 23446348 (6):
MSANTD4 PEX26 PRORP SFTPB YTHDF3 ZNF223

Weak evidence from PAR-CLIP, PMID 23592263 (5):
- HNRNPF (heterogeneous nuclear ribonucleoprotein F)
- PPM1H (protein phosphatase, Mg2+/Mn2+ dependent 1H)
- KLF10 (KLF transcription factor 10)
- PNRC1 (proline rich nuclear receptor coactivator 1)
- CKS2 (CDC28 protein kinase regulatory subunit 2)

Weak evidence from PAR-CLIP, PMID 26701625 (2):
- CCSER2 (coiled-coil serine rich protein 2)
- MYC (MYC proto-oncogene, bHLH transcription factor)

Weak evidence from PAR-CLIP, PMID 27292025 (9):
- STMP1 (short transmembrane mitochondrial protein 1)
- VWCE (von Willebrand factor C and EGF domains)
- RNF44 (ring finger protein 44)
- ROPN1B (rhophilin associated tail protein 1B)
- PPP2CA (protein phosphatase 2 catalytic subunit alpha)
- ZBTB39 (zinc finger and BTB domain containing 39)
- GMNN (geminin DNA replication inhibitor)
- SUGT1 (SGT1 assembly cochaperone of MIS12 kinetochore complex)
- C3 (complement C3)
